Glycolysis in Oenococcus oeni (strain ATCC BAA-331 / PSU-1)

Class: Carbohydrate degradation

Sub-pathway: D-glyceraldehyde 3-phosphate and glycerone phosphate from D-glucose
Step 2 of 4: Glucose-6-phosphate isomerase, gene pgi (OEOE_0636), UniProt Q04G44, EC 5.3.1.9
  alpha-D-glucose 6-phosphate = beta-D-fructose 6-phosphate [RHEA:11816]
  Location: Cytoplasm
  Evidence for the pathway: by sequence model

Sub-pathway: pyruvate from D-glyceraldehyde 3-phosphate
Step 2 of 5: Phosphoglycerate kinase, gene pgk (OEOE_0638), UniProt Q04G42, EC 2.7.2.3
  (2R)-3-phosphoglycerate + ATP = (2R)-3-phospho-glyceroyl phosphate + ADP [RHEA:14801]
  Location: Cytoplasm
  Evidence for the pathway: by sequence model
Step 4 of 5: Enolase, gene eno (OEOE_1650), UniProt Q04DH2, EC 4.2.1.11
  (2R)-2-phosphoglycerate = phosphoenolpyruvate + H2O [RHEA:10164]
  Cofactors: Mg(2+)
  Location: Cytoplasm. Secreted. Cell surface
  Function: Catalyzes the reversible conversion of 2-phosphoglycerate (2-PG) into phosphoenolpyruvate (PEP). It is essential for the degradation of carbohydrates via glycolysis.
  Evidence for the pathway: by sequence model
